Bidirectional regulatory effects of exercise on emotional eating in depression: an ERP-based narrative review
Bidirectional regulatory effects of exercise on emotional eating in depression: an ERP-based narrative review. Wenshiman Ma, et al. Front Nutr. 2026 May 29;13(NA). PMC13259850, F3

A hypothesis-generating, bidirectional regulatory framework of the potential effects of exercise on EoE and EUE via a shared neural pathway
